Decreased fertility in the adult, Decreased sperm quantity and/or quality in the adult testis
Key event 543, AOP-Wiki

Level of organisation: Individual
Component: object fertility (D005298), action decreased
Component: object sperm (CL:0000019), action decreased

Part of:
- Modulation of Adult Leydig Cell Function Subsequent to Hypermethylation in the Fetal Testis (AOP 74, as adverse outcome)